EC 1.14.13.172: salicylate 5-hydroxylase

Reaction catalysed:
- salicylate + NADH + O2 + H(+) = 2,5-dihydroxybenzoate + NAD(+) + H2O
Comments:
- This enzyme, which was characterized from the bacterium Ralstonia sp. U2, comprises a multicomponent system, containing a reductase that is an iron-sulfur flavoprotein (FAD; EC 1.18.1.7), an iron-sulfur oxygenase, and ferredoxin.
Class: Oxidoreductases (EC 1.-.-.-) > Acting on paired donors, with incorporation or reduction of molecular oxygen. The oxygen incorporated need not be derived from O2 (EC 1.14.-.-) > With NADH or NADPH as one donor, and incorporation of one atom of oxygen (EC 1.14.13.-)
Rhea reactions: salicylate + NADH + O2 + H(+) = 2,5-dihydroxybenzoate + NAD(+) + H2O (RHEA:35307)
Cofactors recorded on its proteins: Fe cation (1), [2Fe-2S] cluster (1)
Pathways recorded on its proteins:
- Aromatic compound metabolism; naphthalene degradation (2)

Swiss-Prot proteins (2 in 1 organisms):
- Ralstonia sp: nagG (O52379), nagH (O52380)
